Regulon: Zur regulon
Organism: Sulfitobacter sp. EE-36
Source: RegPrecise 3
Regulator type: Transcription factor
Regulation mode: repressor
Size: 5 genes in 3 operons
Method: comparative genomics reconstruction; positions are relative to the first gene's start codon
Biological process: Zinc homeostasis
Effector: Zinc ion, (Zn2+)
Regulator family: FUR
Regulator locus tag: EE36_13033, EE36_12413
Regulog: Zur - Rhodobacterales

Regulated operons:
Operon zinT
  Site: GTTACGTTATAACATAACGAATC at -54 (score 6.1)
  zinT (EE36_11254): Candidate zinc-binding lipoprotein ZinT
Operon znuA
  Site: GTGTTGATATGTTATAACGTGTG at -64 (score 5.3)
  znuA (EE36_13038): Zinc ABC transporter, periplasmic-binding protein ZnuA
Operon zur-znuC-znuB
  Site: CACACGTTATAACATATCAACAC at -47 (score 5.5)
  zur (EE36_13033): Zinc uptake regulation protein Zur
  znuC (EE36_13028): Zinc ABC transporter, ATP-binding protein ZnuC
  znuB (EE36_13023): Zinc ABC transporter, inner membrane permease protein ZnuB
